EC 4.1.2.12: 2-dehydropantoate aldolase (BRENDA)
Reaction: 2-dehydropantoate = 3-methyl-2-oxobutanoate + formaldehyde
Class: Lyases > Carbon-carbon lyases > Aldehyde-lyases
Synonyms: ketopantoaldolase

McIntosh, E.N.; Purko, M.; Wood, W.A. Ketopantoate formation by a hydroxymethylation enzyme from Escherichia coli (1957), J. Biol. Chem., 228, 499-510.
Organisms: Escherichia coli
Substrates and products: 2-Oxo-3-methylbutanoate + formaldehyde -> 2-Dehydropantoate (reverse reaction not detected)
Metals and ions: Co2+ (activates); Fe2+ (slight activation); Mg2+ (slight activation); Mn2+ (activates); Ni2+ (activates)
Inhibitors (-): glycerol phosphate; glycylglycine; potassium phosphate; Tris(hydroxymethyl)aminomethane
pH optimum: 7.8-8.9
pH range: 6.5-8.5 (low activity below pH 6.5 and above pH 8.5)